mir375-2 (ZFIN:ZDB-MIRNAG-071107-2)
GO-CAM causal activity model. Organism: Danio rerio.

Annotated activities:
- dre-mir-375-2 acts causally upstream of or within endocrine pancreas development [mutant phenotype: PMID 17676975]
- dre-mir-375-2 acts causally upstream of or within miRNA-mediated post-transcriptional gene silencing [author statement without traceable support: PMID 17676975]